TUBB4B: innate immunity interactions
Curated in InnateDB. Organism: Homo sapiens.

- Complex of 17 interactors (physical association). anti tag coimmunoprecipitation, epithelial cell, embryonic kidney cell line, PMID 21827211
- EZH2 interacts with TUBB4B (physical association). anti bait coimmunoprecipitation, epithelial cell, prostate gland, PMID 24457600; affinity chromatography technology, PMID 24457600
- IL7R interacts with TUBB4B (physical association). anti bait coimmunoprecipitation, CD4-positive helper T cell, PMID 20167604
- RNF2 interacts with TUBB4B (physical association). anti bait coimmunoprecipitation, epithelial cell, prostate gland, PMID 24457600; affinity chromatography technology, PMID 24457600
- TUBB4B interacts with YWHAE (physical association). anti tag coimmunoprecipitation, epithelial cell, embryonic kidney cell line, PMID 20462248; affinity chromatography technology, PMID 20462248